MNXR205338: reaction in the MetaNetX namespace

Reaction: estra-1,5(10)-diene-3,4,17-trione (MNXM737719) [side 1] = estra-1,5(10)-diene-3,4,17-trione (MNXM737719) [side 2]
Mass and charge balanced. Transport between compartments.
Compounds:
- estra-1,5(10)-diene-3,4,17-trione (MNXM737719; chebi:87263), C18H20O3, charge 0, SMILES C[C@]12CC[C@@H]3C4=C(CC[C@H]3[C@@H]1CCC2=O)C(=O)C(=O)C=C4

The same reaction in each source database:
- VMH HMR_2080: estrone-3,4-quinone [cytosol] => estrone-3,4-quinone [mitochondrion]
- VMH HMR_2081: estrone-3,4-quinone [cytosol] => estrone-3,4-quinone [endoplasmic reticulum]
- VMH HMR_2082: estrone-3,4-quinone [cytosol] => estrone-3,4-quinone [peroxisome]
